Organism: Campylobacter concisus (strain 13826)

Sub-pathway: protoheme from protoporphyrin-IX
Step 1 of 1: Ferrochelatase, gene hemH (Ccon26_12120), UniProt A7ZE60, EC 4.98.1.1
  heme b + 2 H(+) = protoporphyrin IX + Fe(2+) [RHEA:22584]
  Location: Cytoplasm
  Evidence for the pathway: by sequence model

Pathway: protoheme biosynthesis (porphyrin-containing compound metabolism) in Campylobacter concisus (strain 13826).
